UTP11: pathway-derived functional interactions
Reactome functional interaction network. Organism: Homo sapiens.

UTP11 is acted on by [activation, catalysis] EXOSC10, EXOSC5, MTREX, XRN2.
UTP11 is acted on by [activation, same complex, shared input] FCF1, HEATR1, NOL11, NOL6, RPS14, RPS2, RPS6, RPS7, RPS9, RRP36, RRP7A, UTP15, UTP18, UTP4, WDR43, WDR75.
UTP11 is acted on by [activation] BOP1, FTSJ3, NCL, NIP7, NOL12, RBM28, RPS11, RPS13, RPS15A, RPS16, RPS23, RPS24, RPS27, RPS27L, RPS28, RPS3A, RPS5, RPS8, RRP1.
UTP11 is acted on by [catalysis] C1D, EXOSC1, EXOSC2, EXOSC3, EXOSC4, EXOSC6, EXOSC7, EXOSC8, EXOSC9, MPHOSPH6.
UTP11 is functionally linked, without direction, to [same complex] BMS1, DCAF13, DDX47, DDX49, DDX52, DHX37, EMG1, FBL, IMP3, IMP4, KRR1, MPHOSPH10, NOC4L, NOP14, NOP56, NOP58, PDCD11, PWP2, RCL1, RRP9, SNU13, TBL3, UTP14A, UTP20, UTP25, UTP3, UTP6, WDR3, WDR36, WDR46.